Organism: Homo sapiens
Assembly: Heterotrimer.

Components:
1. LAMB1 (Laminin subunit beta-1, UniProt P07942), 1 copy
2. LAMA2 (Laminin subunit alpha-2, UniProt P24043), 1 copy
3. LAMC3 (Laminin subunit gamma-3, UniProt Q9Y6N6), 1 copy

Reactome: R-HSA-2328165
Evidence: biological system reconstruction evidence based on inference from background scientific knowledge used in manual assertion (ECO:0005547)
References: PMID 17453709

Complex: Laminin-213 complex
Complex Portal accession: CPX-1781
Also called: LM-211; Laminin-12 complex

Major component of basment membranes which binds to cells via a high affinity, cell-surface receptor. Role in the attachment, migration and organization of cells into tissues during embryonic development by interacting with other extracellular matrix components. Promotes basement membrane assembly and peripheral myelinogenesis.

Properties: Complex glycoprotein, consisting of three different polypeptide chains (alpha, beta, gamma), which are bound to each other by disulfide bonds into a cross-shaped molecule comprising one long and three short arms with globules at each end.

Gene Ontology: laminin-12 complex (GO:0043261); extracellular matrix structural constituent (GO:0005201); regulation of cell migration (GO:0030334); regulation of embryonic development (GO:0045995); regulation of cell adhesion (GO:0030155)